Organism: Homo sapiens

Complexes listed under this subunit:
- [this subunit] x2 [PDB; PDB:3voq]

Subunit: MAPKAP1